STMN2: innate immunity interactions
Curated in InnateDB. Organism: Homo sapiens.

- STMN2 interacts with TEX11 (physical association). pull down, T cell, embryonic kidney cell line, PMID 16189514; affinity chromatography technology, PMID 16189514